METHYL-MTAC (cpd27448) in ModelSEED biochemistry

formula C55H83R2CoN14O9, charge 0; SMILES *[NH2+][C@@H](Cc1c[nH]c[n+]1[Co-3]123([CH3])<-[N]4=C5C(C)=C6[N]1[C@H]([C@H](CC(N)=O)[C@@]6(C)CCC(=O)NC[C@@H](C)O)[C@]1(C)[N+]2=C(C(C)=C2[N]->3=C(C=C4C(C)(C)[C@@H]5CCC(N)=O)[C@@H](CCC(N)=O)[C@]2(C)CC(N)=O)[C@@H](CCC(N)=O)[C@]1(C)CC(N)=O)C(*)=O

Synonyms: a [methyl-Co(III) methanol-specific corrinoid protein]; a methylated [MtaC corrinoid protein]; a methylated [methanol-specific corrinoid protein]

MetaCyc METHYL-MTAC

Formed in:
- H+ + Methanol + MTAC <=> H2O + METHYL-MTAC (rxn24606, EC 2.1.1.90)
Consumed in:
- CoM + METHYL-MTAC <=> H+ + Methyl CoM + MTAC (rxn24607, EC 2.1.1.246)
- CoM + METHYL-MTAC <=> H+ + MTAC (rxn41099, EC 2.1.1.246)